A compound

[Properties]
* Formula: C32H41NO2
* Exact mass: 471.3137
* Mol weight: 471.67

This compound is Terfenadine.
KEGG compound C07463

[Comment]
* Same as: D00521

[Cross-references]
* CAS: 50679-08-8
* PubChem: 9666
* ChEBI: 9453
* NIKKAJI: J9.749G
